Pathway: coenzyme A biosynthesis
Organism: Synechococcus sp. (strain JA-2-3B'a(2-13)) (Cyanobacteria bacterium Yellowstone B-Prime)

Class: Cofactor biosynthesis

Sub-pathway: CoA from (R)-pantothenate
Step 1 of 5: Type III pantothenate kinase, gene coaX (CYB_1510), UniProt Q2JLD5, EC 2.7.1.33
  (R)-pantothenate + ATP = (R)-4'-phosphopantothenate + ADP + H(+) [RHEA:16373]
  Cofactors: NH4(+), K(+)
  Location: Cytoplasm
  Function: Catalyzes the phosphorylation of pantothenate (Pan), the first step in CoA biosynthesis.
  Evidence for the pathway: by sequence model
Step 4 of 5: Phosphopantetheine adenylyltransferase, gene coaD (CYB_2196), UniProt Q2JJM6, EC 2.7.7.3
  (R)-4'-phosphopantetheine + ATP + H(+) = 3'-dephospho-CoA + diphosphate [RHEA:19801]
  Cofactors: Mg(2+)
  Location: Cytoplasm
  Evidence for the pathway: by sequence model
Step 5 of 5: Dephospho-CoA kinase, gene coaE (CYB_1306), UniProt Q2JLX1, EC 2.7.1.24
  3'-dephospho-CoA + ATP = ADP + CoA + H(+) [RHEA:18245]
  Location: Cytoplasm
  Evidence for the pathway: by sequence model
